Organism: Escherichia coli str. K-12 substr. MG1655
Source: Abasy Atlas
Method: natural decomposition of the regulatory network into locally independent modules

Genes:
- GadE-RcsB
- RcsAB
- RcsB-BglJ
- aceE: subunit of E1p component of pyruvate dehydrogenase complex
- aceF: AceF
- acnA: aconitate hydratase 1
- acrR: AcrR DNA-binding transcriptional repressor
- acrZ: small membrane protein that interacts with the AcrAB-TolC multidrug efflux pump
- adiA: Adi
- adiC: AdiC
- adiY: AdiY DNA-binding transcriptional activator
- ampC: β-lactamase; penicillin resistance
- amtB: AmtB
- argT: lysine / arginine / ornithine ABC transporter - periplasmic binding protein
- aslB: predicted anaerobic sulfatase maturation enzyme
- asnA: AsnA
- asnB: AsnB
- asnC: AsnC
- asr: acid shock protein
- b1954
- b2083
- b2911
- b4431
- b4444
- b4445
- b4452
- b4698
- basR: BasR transcriptional regulator
- bdm: biofilm-dependent modulation protein
- bglB: 6-phospho-β-glucosidase B; cryptic
- bglF: BglF
- bglG: BglG transcriptional antiterminator (monomer)
- bglJ: BglJ DNA-binding transcriptional regulator
- bluF: blue light-responsive regulator of BluR
- bolA: BolA DNA-binding transcriptional dual regulator
- borD: bacteriophage lambda Bor protein homolog
- btsR
- btsT
- btuB: vitamin B12 / E colicin / bacteriophage BF23 outer membrane porin BtuB
- cadA: CadA
- cadB: cadaverine:H+ symporter/lysine:cadaverine antiporter
- cadC: CadC DNA-binding transcriptional activator
- cas1: multifunctional nuclease
- cas2: predicted endoribonuclease
- casA: Cascade subunit A
- casB: Cascade subunit B
- casC: Cascade subunit C
- casD: Cascade subunit D
- casE: crRNA endonuclease
- cbl: Cbl DNA-binding transcriptional activator
- chaC: predicted cation transport protein
- clpS: specificity factor for ClpA-ClpP chaperone-protease complex
- csgA: curlin, major subunit
- csgB: curlin, minor subunit
- csgC: putative curli production protein
- csgD: CsgD DNA-binding transcriptional dual regulator
- csgE: curli transport specificity factor
- csgF: curli assembly component
- csgG: curli secretion channel
- cspC: stress protein, member of the CspA family
- cspD: DNA replication inhibitor
- cspI: Qin prophage; cold shock protein
- cysA: sulfate / thiosulfate ABC transporter - ATP binding subunit
- cysB: CysB
- cysC: CysC
- cysD: sulfate adenylyltransferase, CysD subunit
- cysE: serine acetyltransferase monomer
- cysI: sulfite reductase, hemoprotein subunit
- cysJ: sulfite reductase, flavoprotein subunit
- cysK: O-acetylserine sulfhydrylase A
- cysM: CysM
- cysN: sulfate adenylyltransferase, CysN subunit
- cysP: sulfate / thiosulfate ABC transporter - periplasmic binding protein CysP
- cysU: sulfate / thiosulfate ABC transporter - membrane subunit
- cysW: sulfate / thiosulfate ABC transporter - membrane subunit
- dacC: penicillin-binding protein 6
- dctR: predicted DNA-binding transcriptional regulator
- dcuD: YhcL DcuC transporter
- ddlB: D-alanine-D-alanine ligase B
- ddpA: YddS
- ddpB: YddR
- ddpC: YddQ
- ddpD: YddP
- ddpF: YddO
- ddpX: D-Ala-D-Ala dipeptidase
- decR
- dgcC
- dgcN
- dgcZ: diguanylate cyclase
- dgkA: DgkA
- dtpA: tripeptide / dipeptide:H+ symporter DtpA
- ecnB: entericidin B
- ecpA: E. coli common pilus - major subunit; cryptic
- ecpR: MatA DNA-binding transcriptional dual regulator
- emrK: EmrKY-TolC multidrug efflux transport system - membrane fusion protein
- emrY: EmrKY putative multidrug efflux transporter - membrane subunit
- evgA: EvgA transcriptional regulator
- evgS: EvgS sensory histidine kinase
- fabZ: FabZ
- feaB: FeaB
- feaR: FeaR DNA-binding transcriptional activator
- fecI: RNA polymerase, sigma 19 factor
- fecR: regulator for fec operon, periplasmic
- fepB: ferric enterobactin ABC transporter - periplasmic binding protein
- fimA: major type 1 subunit fimbrin (pilin)
- fimC: periplasmic chaperone, required for type 1 fimbriae
- fimD: FimD monomer
- fimE: regulator for fimA
- fimF: fimbrial morphology
- fimG: fimbrial morphology
- fimH: minor fimbrial subunit, D-mannose specific adhesin
- fimI: fimbrial protein
- fldA: flavodoxin 1
- fldB: flavodoxin 2
- flgM: anti-sigma factor for FliA (σ28)
- flgN: flagellar biosynthesis protein FlgN
- fliC: flagellar biosynthesis; flagellin, filament structural protein
- fliE: flagellar basal-body protein FliE
- fliX
- fliZ: FliZ DNA-binding transcriptional regulator
- fpr: flavodoxin NADP+ reductase
- frc: formyl-CoA transferase monomer
- ftsA: essential cell division protein FtsA
- ftsI: essential cell division protein FtsI; penicillin-binding protein 3
- ftsL: essential cell division protein FtsL
- ftsQ: essential cell division protein FtsQ
- ftsW: essential cell division protein FtsW; lipid II flippase
- ftsZ: essential cell division protein FtsZ
- fumC: fumarase C monomer
- gadA: glutamate decarboxylase A subunit
- gadB: glutamate decarboxylase B subunit
- gadC: glutamic acid:4-aminobutyrate antiporter
- gadE: GadE DNA-binding transcriptional activator
- gadF
- gadW: GadW DNA-binding transcriptional dual regulator
- gadX: GadX DNA-binding transcriptional dual regulator
- gfcA: predicted protein
- glgA: glycogen synthase
- glgB: 1,4-α-glucan branching enzyme
- glgC: GlgC
- glgP: GlgP
- glgX: glycogen phosphorylase-limit dextrin α-1,6-glucohydrolase
- glnA: GlnA
- glnG: NtrC transcriptional dual regulator
- glnH: glutamine ABC transporter - periplasmic binding protein
- glnK: GlnK
- glnL: NtrB
- glnP: glutamine ABC transporter - membrane subunit
- glnQ: glutamine ABC transporter - ATP binding subunit
- gloA: glyoxalase I
- gnd: Gnd
- grcA: stress-induced alternate pyruvate formate-lyase subunit
- gspC: putative protein secretion protein for export
- gspD: putative protein secretion protein for export
- gspE: putative protein secretion protein for export
- gspF: putative protein secretion protein for export
- gspG: putative protein secretion protein for export
- gspH: putative protein secretion protein for export
- gspI: putative protein secretion protein for export
- gspJ: putative protein secretion protein for export
- gspK: putative protein secretion protein for export
- gspL: putative protein secretion protein for export
- gspM: putative protein secretion protein
- gspO: leader peptidase, integral membrane protein
- hdeA: acid-resistance protein, possible chaperone
- hdeB: acid stress chaperone
- hdeD: acid-resistance membrane protein
- hemL: glutamate-1-semialdehyde aminotransferase
- hha: haemolysin expression modulating protein
- hlyE: hemolysin E
- hslJ: heat shock protein HslJ
- ibaG: predicted DNA-binding transcriptional regulator
- inaA: pH-inducible protein involved in stress response
- iraM: inhibitor of σS proteolysis
- iraP: anti-adaptor protein for σS stabilization
- leuA: 2-isopropylmalate synthase
- leuB: LeuB
- leuC: LeuC
- leuD: LeuD
- leuL: leu operon leader peptide
- leuO: LeuO DNA-binding transcriptional dual regulator
- lolA: periplasmic chaperone, effects translocation of lipoproteins from inner membrane to outer
- lon: Lon
- lpd: E3 monomer
- lpxA: LpxA
- lpxC: UDP-3-O-acyl-N-acetylglucosamine deacetylase
- lpxD
- lrhA: LrhA DNA-binding transcriptional dual regulator
- marA: MarA DNA-binding transcriptional dual regulator
- marB: multiple antibiotic resistance protein
- marR: MarR transcriptional repressor
- mdtE: MdtEF-TolC multidrug efflux transport system - membrane fusion protein
- mdtF: MdtEF-TolC multidrug efflux transport system - permease subunit
- mgrB: negative feedback regulator of the PhoQP system
- mgtA: Mg2+ / Ni2+ transporting ATPase
- mgtL: predicted leader peptide
- mgtS
- mioC: flavoprotein involved in biotin synthesis
- mlaB: MlaB
- mlaC: MlaC
- mlaD: MlaD
- mlaE: MlaE
- mlaF: MlaF
- mlrA: MlrA DNA binding transcriptional activator
- mltF: membrane-bound lytic murein transglycosylase F
- mnmG: protein involved in modification of U34 in tRNA
- mqsA: MqsA antitoxin of the MqsRA toxin-antitoxin system and DNA-binding transcriptional repressor
- mqsR: mRNA interferase, toxin of the MqsR-MqsA toxin-antitoxin system
- mraY: phospho-N-acetylmuramoyl-pentapeptide transferase
- mraZ: MraZ DNA-binding transcriptional repressor
- mreB: MreB
- mreC: MreC
- mreD: MreD
- murC: UDP-N-acetylmuramate-alanine ligase
- murD: UDP-N-acetylmuramoyl-L-alanine:D-glutamate ligase
- murE: UDP-N-acetylmuramoylalanyl-D-glutamate 2,6-diaminopimelate ligase
- murF: D-alanyl-D-alanine-adding enzyme
- murG: N-acetylglucosaminyl transferase
- murI: glutamate racemase
- nac: Nac DNA-binding transcriptional dual regulator
- narG: nitrate reductase A, α subunit
- narH: nitrate reductase A, β subunit
- narI: nitrate reductase A, γ subunit
- narJ: molybdenum cofactor assembly chaperone subunit (δ subunit) of nitrate reductase 1
- ndh: NADH:ubiquinone oxidoreductase II
- nemA: N-ethylmaleimide reductase, FMN-linked
- nemR: NemR DNA-binding transcriptional repressor
- nepI: purine ribonucleoside efflux transporter
- nfo: endonuclease IV
- nfsB: NfsB monomer
- nlpA: lipoprotein-28
- obgE: GTPase involved in chromosome partitioning and ribosome assembly
- ompN: outer membrane pore protein N, non-specific
- ompR: OmpR
- ompT: outer membrane protease VII (outer membrane protein 3b)
- ompW: OmpW, outer membrane protein
- osmB: OsmB osmotically inducible lipoprotein
- osmY: hyperosmotically inducible periplasmic protein
- oxc: oxalyl-CoA decarboxylase
- pagP: PagP monomer
- patA: putrescine aminotransferase
- patD: γ-aminobutyraldehyde dehydrogenase
- pdeR
- pdhR: PdhR DNA-binding transcriptional dual regulator
- pepD: peptidase D
- pgi
- phoP: PhoP
- phoQ: PhoQ sensory histidine kinase
- potF: putrescine ABC transporter - periplasmic binding protein
- potG: putrescine ABC transporter - ATP binding subunit
- potH: putrescine ABC transporter - membrane subunit
- potI: putrescine ABC transporter - membrane subunit
- pqiA: paraquat-inducible protein A
- pqiB: paraquat-inducible protein B
- putA: fused PutA transcriptional repressor / proline dehydrogenase / 1-pyrroline-5-carboxylate dehydrogenase
- putP: proline:Na+ symporter
- qseB: QseB transcriptional activator
- qseC: QseC sensory histidine kinase
- rarA: recombination factor
- rcdA: RcdA DNA-binding transcriptional regulator
- rcsA: positive DNA-binding transcriptional regulator of capsular polysaccharide synthesis, activates its own expression
- rcsB: RcsB
- rflP
- ribA: GTP cyclohydrolase II
- rob: Rob DNA-binding transcriptional activator
- rplU: 50S ribosomal subunit protein L21
- rpmA: 50S ribosomal subunit protein L27
- rsmH: 16S rRNA m4C1402 methyltransferase
- rstA: RstA transcriptional regulator
- rstB: RstB sensory histidine kinase
- rutA: pyrimidine oxygenase
- rutB: peroxyureidoacrylate / ureidoacrylate amido hydrolase
- rutC: predicted aminoacrylate peracid reductase
- rutD: predicted aminoacrylate hydrolase
- rutE: predicted malonic semialdehyde reductase
- rutF: flavin reductase
- rutG: uracil:H+ symporter RutG
- rutR: RutR DNA-binding transcriptional dual regulator
- safA: two-component system connector protein
- sdiA: SdiA DNA-binding transcriptional dual regulator
- serA
- sfsB: Nlp transcriptional regulator
- skp: periplasmic chaperone
- slp: starvation lipoprotein
- slyA: SlyA DNA-binding transcriptional activator
- slyB: outer membrane lipoprotein
- sodA: SodA
- soxR: SoxR DNA-binding transcriptional dual regulator
- soxS: SoxS DNA-binding transcriptional dual regulator
- speG: SpeG
- sra: 30S ribosomal subunit protein S22
- ssuA: aliphatic sulfonate ABC transporter - periplasmic binding protein
- ssuB: aliphatic sulfonate ABC transporter - ATP binding subunit
- ssuC: aliphatic sulfonate ABC transporter - membrane subunit
- ssuD: alkanesulfonate monooxygenase, FMNH2-dependent
- ssuE: NAD(P)H-dependent FMN reductase
- stpA: H-NS-like DNA-binding protein with RNA chaperone activity
- sulA: SOS cell division inhibitor
- sutR
- tauA: taurine ABC transporter - periplasmic binding protein
- tauB: taurine ABC transporter - ATP binding subunit
- tauC: taurine ABC transporter - membrane subunit
- tauD: taurine dioxygenase monomer
- tcyJ
- tcyP
- tnaA: tryptophanase
- tnaB: tryptophan:H+ symporter TnaB
- tnaC: tna operon leader peptide
- tolC: TolC monomer
- tomB: protein that modulates Hha toxicity
- torA: trimethylamine N-oxide reductase, catalytic subunit
- torC: TorC trimethylamine N-oxide reductase, cytochrome c-type subunit
- torD: chaperone protein for trimethylamine-N-oxide oxidoreductase I
- torR: TorR
- treB: trehalose PTS permease - TreB subunit
- treC: trehalose-6-phosphate hydrolase
- treR: TreR transcriptional repressor
- tynA: TynA
- ubiT
- uspD: stress protein involved in resistance to UV irradiation
- uspE: universal stress protein with a role cellular motility
- waaY: lipopolysaccharide core heptose (II) kinase
- waaZ: protein involved in KdoIII attachment during lipopolysaccharide core biosynthesis
- wcaA: predicted colanic acid biosynthesis glycosyl transferase
- wcaB: predicted colanic acid biosynthesis acyl transferase
- wrbA: NAD(P)H:quinone oxidoreductase
- wza: lipoprotein required for capsular polysaccharide translocation through the outer membrane
- wzb: protein-tyrosine phosphatase
- wzc: protein-tyrosine kinase
- xseA: exonuclease VII, large subunit
- yagK: CP4-6 prophage; conserved protein
- ybaS: glutaminase
- ybaT: YbaT APC transporter
- ybdN: conserved protein
- ybhL: predicted inner membrane protein
- ybiS: L,D-transpeptidase YbiS
- ybjG: undecaprenyl pyrophosphate phosphatase
- yccJ: predicted protein
- yccT: conserved protein
- yciW: predicted oxidoreductase
- yciX: predicted protein
- ydbK: pyruvate:flavodoxin oxidoreductase
- ydcS: YdcS
- ydcT: YdcT
- ydcU: YdcU
- ydcV: YdcV
- ydeI: stress response protein
- ydeO: YdeO DNA-binding transcriptional dual regulator
- yeaG: protein kinase
- yeaH: conserved protein
- yecT: predicted protein
- yegR: predicted protein
- yehF
- yfdE: acetyl-CoA:oxalate CoA-transferase
- yfdV: YfdV AEC Transporter
- yfdX: predicted protein
- yfiB: predicted outer membrane lipoprotein
- yfiR: predicted periplasmic protein involved in swarming motility
- ygeH: predicted transcriptional regulator
- ygfA
- ygiB: conserved outer membrane protein
- ygiC: predicted enzyme with ATPase activity
- ygiZ: conserved inner membrane protein
- yhbE: conserved inner membrane protein
- yhbS: predicted acyltransferase with acyl-CoA N-acyltransferase domain
- yhdW: YhdW
- yhdX: YhdX
- yhdY: YhdY
- yhdZ: YhdZ
- yhiD: predicted Mg(2+) transport ATPase
- yhiM: inner membrane protein with a role in acid resistance
- yiaG: predicted transcriptional regulator
- yidL: putative ARAC-type regulatory protein
- yiiS: conserved protein
- yjbE: predicted protein
- yjbF: predicted lipoprotein
- yjbG: conserved protein
- yjbH: predicted porin
- yjbQ: conserved protein
- yjbR: conserved protein
- yjcB: predicted inner membrane protein
- yjjQ: predicted DNA-binding transcriptional regulator
- ykiA: predicted protein
- ymbA: conserved protein
- ymiA: small predicted membrane protein
- ynbA: predicted inner membrane protein
- ynbB: predicted CDP-diglyceride synthase
- ynbC: predicted hydrolase
- ynbD: predicted phosphatase, inner membrane protein
- yncE: conserved protein
- ynfB: predicted protein
- ynjI: predicted inner membrane protein
- yoaC: predicted protein
- yobF: small protein involved in stress responses
- yqhG: conserved protein
- yrbL: predicted protein
- zwf: glucose 6-phosphate-1-dehydrogenase

Regulatory module: Module M56.1: sulfate assimilation
Enriched processes: sulfate assimilation (GO:0000103, q = 1.3e-03); pyrimidine nucleobase catabolic process (GO:0006208, q = 3.8e-03); uracil catabolic process (GO:0006212, q = 5.9e-05); transcription, DNA-templated (GO:0006351, q = 6.0e-03); cysteine biosynthetic process from serine (GO:0006535, q = 6.4e-03); tryptophan catabolic process (GO:0006569, q = 2.6e-02); sulfur compound metabolic process (GO:0006790, q = 3.8e-03); cell cycle (GO:0007049, q = 2.9e-02); cell adhesion (GO:0007155, q = 2.4e-03); regulation of cell shape (GO:0008360, q = 1.0e-07); leucine biosynthetic process (GO:0009098, q = 2.6e-02); peptidoglycan biosynthetic process (GO:0009252, q = 1.3e-05); response to pH (GO:0009268, q = 2.6e-02); nitrogen fixation (GO:0009399, q = 2.6e-02); response to acidic pH (GO:0010447, q = 3.9e-02); protein secretion by the type II secretion system (GO:0015628, q = 7.2e-05); putrescine transport (GO:0015847, q = 2.1e-02); phospholipid transport (GO:0015914, q = 1.3e-03); nitrogen utilization (GO:0019740, q = 5.9e-05); biological adhesion (GO:0022610, q = 2.6e-02); cellular response to stress (GO:0033554, q = 2.6e-02); alkanesulfonate transport (GO:0042918, q = 2.6e-02); FtsZ-dependent cytokinesis (GO:0043093, q = 3.9e-02); single-species biofilm formation (GO:0044010, q = 1.4e-02); extracellular polysaccharide biosynthetic process (GO:0045226, q = 1.4e-02); response to antibiotic (GO:0046677, q = 3.9e-02); cell division (GO:0051301, q = 9.2e-03); intracellular pH elevation (GO:0051454, q = 1.3e-03); defense response to virus (GO:0051607, q = 5.1e-03); hydrogen sulfide biosynthetic process (GO:0070814, q = 5.6e-03); cellular response to acidic pH (GO:0071468, q = 6.4e-03); cell wall organization (GO:0071555, q = 9.4e-05)
